Organism: Listeriaceae
Source: RegPrecise 3
Regulator type: Transcription factor
Regulation mode: repressor
Genomes: Listeria monocytogenes EGD-e (2 genes); Listeria innocua Clip11262 (2 genes); Listeria welshimeri serovar 6b str. SLCC5334 (2 genes); Listeria seeligeri serovar 1/2b str. SLCC3954 (1 genes)
Most common sites: AACTTGTATATACAAGTT

Regulated gene orthologs, most conserved first:
- treP (Trehalose-specific PTS system, EIIABC component (EC 2.7.1.69)): 4 of 4 genomes (lmo1255, lin1223, lwe1274, lse_1171)
- treA (Trehalose-6-phosphate hydrolase (EC 3.2.1.93)): 3 of 4 genomes (lmo1254, lin1222, lwe1273)

Regulog: TreR - Listeriaceae
Biological process: Trehalose utilization
Effector: Trehalose-6-phosphate
Regulator family: GntR/Others
